Serotonin N-acetyltransferase (gene AANAT, UniProt Q16613, HMDBP00030, locus 17q25); also called AA-NAT, Aralkylamine N-acetyltransferase, Serotonin acetylase

Organism: Homo sapiens
Type: enzyme
EC: 2.3.1.87
Location: Cytoplasm
General function: Involved in N-acetyltransferase activity
Specific function: Controls the night/day rhythm of melatonin production in the pineal gland. Catalyzes the N-acetylation of serotonin into N-acetylserotonin, the penultimate step in the synthesis of melatonin.
Domains: Acetyltransf_1 (PF00583)

Reactions
Acetyl-CoA+a 2-arylethylamine = Coenzyme A+an N-acetyl-2-arylethylamine (experimental data)
reaction R02911 (experimental data)

Associated metabolites
Serotonin; N-Acetylserotonin; Acetyl-CoA; Coenzyme A; Tryptamine; 5-Methoxytryptamine; Phenylethylamine

Pathways
melatonin biosynthesis; Tryptophan metabolism (map00380); Tryptophan metabolism (map00380)

Gene Ontology
Biological process: small molecule metabolic process; response to zinc ion; response to copper ion; circadian rhythm; response to cytokine stimulus; response to calcium ion; response to corticosterone stimulus; indolalkylamine biosynthetic process; melatonin biosynthetic process; response to light stimulus; cellular response to cAMP; response to insulin stimulus; N-terminal protein amino acid acetylation; response to prostaglandin E stimulus
Cellular component: cytosol; perinuclear region of cytoplasm
Function: catalytic activity; transferase activity; transferase activity, transferring acyl groups; transferase activity, transferring acyl groups other than amino-acyl groups; acyltransferase activity; acetyltransferase activity; n-acetyltransferase activity
Molecular function: arylamine N-acetyltransferase activity; aralkylamine N-acetyltransferase activity
Process: metabolic process

References
PMID 15489334, PMID 8661026, PMID 11313340, PMID 18212399, PMID 12736803